iECP_1309: Threonine and Lysine Metabolism
Organism: Escherichia coli 536
19 reactions and 19 genes.

1. Aspartate kinase, EC 2.7.2.4
   L-Aspartate + ATP <=> 4-Phospho-L-aspartate + ADP  (cytosol)
   Genes: ECP_0002 or ECP_4149 or ECP_4242

2. Aspartate-semialdehyde dehydrogenase, EC 1.2.1.11
   L-Aspartate 4-semialdehyde + Nicotinamide adenine dinucleotide phosphate + Phosphate <=> 4-Phospho-L-aspartate + H+ + Nicotinamide adenine dinucleotide phosphate - reduced  (cytosol)
   Genes: ECP_3527

3. L-allo-threonine dehydrogenase, EC 1.1.1.381
   L-Allo-threonine + Nicotinamide adenine dinucleotide phosphate <=> L-2-Amino-3-oxobutanoate + H+ + Nicotinamide adenine dinucleotide phosphate - reduced  (cytosol)
   Genes: ECP_1523

4. L-2-amino-3-oxobutanoate decarboxylation (spontaneous), EC 1.1.1.381
   L-2-Amino-3-oxobutanoate + H+ => Aminoacetone + CO2  (cytosol)
   Genes: none (spontaneous)

5. Aminopropanol dehydrogenase reversible, EC 2.3.1.37, 1.1.1.75
   Aminoacetone + H+ + Nicotinamide adenine dinucleotide - reduced <=> 1-Aminopropan-2-ol + Nicotinamide adenine dinucleotide  (cytosol)
   Genes: ECP_4159

6. Homoserine dehydrogenase (NADPH), EC 1.1.1.3
   L-Homoserine + Nicotinamide adenine dinucleotide phosphate <=> L-Aspartate 4-semialdehyde + H+ + Nicotinamide adenine dinucleotide phosphate - reduced  (cytosol)
   Genes: ECP_4149 or ECP_0002

7. Dihydrodipicolinate synthase
   L-Aspartate 4-semialdehyde + Pyruvate => 2,3-Dihydrodipicolinate + 2 H2O + H+  (cytosol)
   Genes: ECP_2492

8. Dihydrodipicolinate reductase (NADPH), EC 1.3.1.26
   2,3-Dihydrodipicolinate + H+ + Nicotinamide adenine dinucleotide phosphate - reduced => Nicotinamide adenine dinucleotide phosphate + 2,3,4,5-Tetrahydrodipicolinate  (cytosol)
   Genes: ECP_0029

9. Tetrahydrodipicolinate succinylase, EC 2.3.1.117
   H2O + Succinyl-CoA + 2,3,4,5-Tetrahydrodipicolinate => Coenzyme A + N-Succinyl-2-L-amino-6-oxoheptanedioate  (cytosol)
   Genes: ECP_0174

10. Succinyldiaminopimelate transaminase, EC 2.6.1.17
   2-Oxoglutarate + N-Succinyl-LL-2,6-diaminoheptanedioate <=> L-Glutamate + N-Succinyl-2-L-amino-6-oxoheptanedioate  (cytosol)
   Genes: ECP_3450

11. Homoserine kinase, EC 2.7.1.39
   ATP + L-Homoserine => ADP + H+ + O-Phospho-L-homoserine  (cytosol)
   Genes: ECP_0003

12. Threonine synthase, EC 4.2.3.1
   H2O + O-Phospho-L-homoserine => Phosphate + L-Threonine  (cytosol)
   Genes: ECP_0004

13. Threonine aldolase, EC 4.1.2.5, 4.1.2.48
   L-Threonine => Acetaldehyde + Glycine  (cytosol)
   Genes: ECP_2552 or ECP_0885

14. Phospho-L-threonine phosphatase (periplasmic), EC 3.1.3
   H2O + L-Threonine O-3-phosphate => Phosphate + L-Threonine  (periplasm)
   Genes: ECP_4283

15. Succinyl-diaminopimelate desuccinylase, EC 3.5.1.18
   H2O + N-Succinyl-LL-2,6-diaminoheptanedioate => LL-2,6-Diaminoheptanedioate + Succinate  (cytosol)
   Genes: ECP_2485

16. Diaminopimelate epimerase, EC 5.1.1.7
   LL-2,6-Diaminoheptanedioate <=> Meso-2,6-Diaminoheptanedioate  (cytosol)
   Genes: ECP_4003

17. Diaminopimelate decarboxylase, EC 4.1.1.20
   Meso-2,6-Diaminoheptanedioate + H+ => CO2 + L-Lysine  (cytosol)
   Genes: ECP_2851

18. Lysine decarboxylase, EC 4.1.1.18
   H+ + L-Lysine => 1,5-Diaminopentane + CO2  (cytosol)
   Genes: ECP_0194

19. L-allo-Threonine Aldolase
   L-Allo-threonine => Acetaldehyde + Glycine  (cytosol)
   Genes: ECP_2552 or ECP_0885